SAM regulon
Corynebacterium urealyticum DSM 7109, RegPrecise 3

Biological process: Methionine biosynthesis
Effector: S-adenosylmethionine
Regulator family: RF00162
Regulog: SAM - Corynebacteriaceae
Regulator type: RNA regulatory element
Size: 1 genes in 1 operons
Method: comparative genomics reconstruction; positions are relative to the first gene's start codon

Regulated operons:
Operon cur_1498
  Element: ATTCATAAAGAGAAG... at -131 (score 42.3)
  cur_1498: hypothetical protein
